Relations of Homo sapiens GARIN5A in Comparative Toxicogenomics Database, through Pathway Commons
Gene-to-gene relations here were derived automatically, often by joining two papers through a shared chemical. They need not mean that one gene acts on the other.

GARIN5A has its expression controlled by NOG [PMID 27188386]; TGFB1 [PMID 30165855].
GARIN5A is affected by 17beta-estradiol [PMID 30165855, 31614463]; aflatoxin B1 [PMID 22100608]; atrazine [PMID 22378314, 36841081]; benzo[a]pyrene [PMID 27901495, 32234424]; carbamazepine [PMID 25979313]; dorsomorphin [PMID 27188386]; entinostat [PMID 26272509, 27188386]; lead(0) [PMID 28903495]; mono(2-ethylhexyl) phthalate [PMID 36695872]; perfluorooctanoic acid [PMID 23146750]; silicon dioxide [PMID 25895662]; sunitinib [PMID 31533062]; valproic acid [PMID 25979313, 28001369].